Regulon: AB57_0242 regulon
Species: Acinetobacter baumannii AB0057
Database: RegPrecise 3
Regulator family: GntR/MocR
Regulator locus tag: AB57_0242
Regulog: AB57_0242 - Moraxellaceae
Regulator type: Transcription factor
Size: 2 genes in 1 operons
Method: comparative genomics reconstruction; positions are relative to the first gene's start codon

Regulated operons:
Operon COG0235-COG0329
  Site: ATCTGGACCA-(13)-AACTGGATGT-(6)-CCATCCAGTT at -102 (score 15.9)
  COG0235 (AB57_0241): Ribulose-5-phosphate 4-epimerase and related epimerases and aldolases
  COG0329 (AB57_0240): Dihydrodipicolinate synthase
